# Enpiroline phosphate (USAN)
KEGG drug D04005

## Properties
* Formula: C19H18F6N2O. H3PO4
* Exact mass: 502.1092
* Mol weight: 502.34

## Efficacy
* Antimalarial

## Cross-references
* CAS: 66364-74-7
* PubChem: 47205983
* LigandBox: D04005
